Reaction: Aromatic-Amino-Acids [side 1] = Aromatic-Amino-Acids [side 2]
Mass and charge balanced. Transport between compartments.

The same reaction in each source database:
- ModelSEED: Aromatic-Amino-Acids [inside] = Aromatic-Amino-Acids [outside]

Names: TRANS-RXN0-265.cp; aromatic amino acid export

Source identifiers: ModelSEED rxn29125
MetaNetX MNXR178659
